OptFlux repository model iCce806: Carotenoid Biosynthesis
Organism: an organism that the file does not name
10 reactions and 4 genes.

1. phytoene_synthase
   2 Geranylgeranyl diphosphate -> Diphosphate + Prephytoene diphosphate  (cytosol)
   Genes: cce_3755

2. phytoene_synthase
   Prephytoene diphosphate -> Diphosphate + Phytoene  (cytosol)
   Genes: cce_3755

3. phytoene_desaturase
   NAD+ + Phytoene -> H+ + Nicotinamide adenine dinucleotide reduced + Phytofluene  (cytosol)
   Genes: cce_3754

4. phytofluene_desaturase
   NAD+ + Phytofluene -> H+ + Nicotinamide adenine dinucleotide reduced + zeta Carotene  (cytosol)
   Genes: cce_3754

5. carotene_desaturase
   H+ + Nicotinamide adenine dinucleotide reduced + O2 + zeta Carotene -> 2 H2O + NAD+ + Neurosporene  (cytosol)
   Genes: (cce_2779) or (cce_4634)

6. neurosporene_desaturase
   H+ + Nicotinamide adenine dinucleotide reduced + Neurosporene + O2 -> 2 H2O + Lycopene + NAD+  (cytosol)
   Genes: (cce_4634) or (cce_2779)

7. neurosporene desaturase nadp dependent
   H+ + Nicotinamide adenine dinucleotide phosphate reduced + Neurosporene + O2 -> 2 H2O + Lycopene + NADP+  (cytosol)
   Genes: (cce_4634) or (cce_2779)

8. carotene desaturase nadp dependent
   H+ + Nicotinamide adenine dinucleotide phosphate reduced + O2 + zeta Carotene -> 2 H2O + NADP+ + Neurosporene  (cytosol)
   Genes: (cce_4634) or (cce_2779)

9. phytofluene desaturase nadp dependent
   NADP+ + Phytofluene -> H+ + Nicotinamide adenine dinucleotide phosphate reduced + zeta Carotene  (cytosol)
   Genes: cce_3754

10. phytoene desaturase nadp depedent
   NADP+ + Phytoene -> H+ + Nicotinamide adenine dinucleotide phosphate reduced + Phytofluene  (cytosol)
   Genes: cce_3754